kif3b (ZFIN:ZDB-GENE-050119-3)
GO-CAM causal activity model. Organism: Danio rerio.

Annotated activities:
- kif3b acts causally upstream of or within photoreceptor cell outer segment organization [genetic interaction: PMID 22308397]
- kif3b acts causally upstream of or within pronephros development [mutant phenotype: PMID 22308397]
- kif3b acts causally upstream of or within retina morphogenesis in camera-type eye [mutant phenotype: PMID 22308397]
- kif3b acts causally upstream of or within photoreceptor cell differentiation [mutant phenotype: PMID 19384852]
- kif3b acts causally upstream of or within nose development [mutant phenotype: PMID 22308397]
- kif3b acts causally upstream of or within retina development in camera-type eye [mutant phenotype: PMID 19384852]
- kif3b acts causally upstream of or within inner ear development [mutant phenotype: PMID 22308397]
- kif3b acts causally upstream of or within neuromast development [mutant phenotype: PMID 22308397]
Other statements:
- kif3b (part of kinesin complex) [direct assay: PMID 19384852]